Protein: UBE2K (ubiquitin conjugating enzyme E2 K)
Species: Homo sapiens
Database: PhosphoSitePlus regulatory sites
Protein type: EC 6.3.2.19; Ligase; UBIQUITIN LIGASE; Ubiquitin conjugating system; Ubiquitin ligase
UniProt: P61086

Modified sites with a known effect (1):
- K14 sumoylation: QRIKREFkEVLKSEE | domain UQ_con | function: molecular association, regulation; ubiquitination; protein conformation | protein binding: UBE1 (disrupted) | note: inhibits ubiquitination | PMID 15723079
